EC 2.1.1.123: [cytochrome-c]-methionine S-methyltransferase (BRENDA)
Reaction: S-adenosyl-L-methionine + [cytochrome c]-methionine = S-adenosyl-L-homocysteine + [cytochrome c]-S-methyl-methionine
Class: Transferases > Transferring one-carbon groups > Methyltransferases
Synonyms: Methyltransferase, cytochrome c (methionine)

Protein in Euglena gracilis: studied in [Farooqui 1985]
Substrates and products in Euglena gracilis: S-Adenosyl-L-methionine + [cytochrome c]-methionine -> S-Adenosyl-L-homocysteine + [cytochrome c]-S-methyl-methionine (various types of histones are not modified) [Farooqui 1985]; S-Adenosyl-L-methionine + [cytochrome c]-methionine -> S-Adenosyl-L-homocysteine + [cytochrome c]-S-methyl-methionine (the methylation site is Met65) [Farooqui 1985]
Inhibitors (-) in Euglena gracilis: S-Adenosyl-D-homocysteine [Farooqui 1985]; S-adenosyl-L-homocysteine [Farooqui 1985]; sinefungin [Farooqui 1985]
KM in Euglena gracilis: 0.0166 mM for S-adenosyl-L-methionine [Farooqui 1985]
Specific activity in Euglena gracilis: 0.0000686 µmol/min/mg [Farooqui 1985]
Localisation in Euglena gracilis: cytosol [Farooqui 1985]
Molecular weight in Euglena gracilis: 28000 Da (gel filtration) [Farooqui 1985]
pH optimum in Euglena gracilis: 7 [Farooqui 1985]
Storage in Euglena gracilis: -70°C, 50% loss of activity after 1 week [Farooqui 1985]

References:
[Farooqui 1985] Farooqui, J.Z.; Tuck, M.; Paik, W.K. Purification and characterization of enzymes from Euglena gracilis that methylate methionine and arginine residues of cytochrome c (1985), J. Biol. Chem., 260, 537-545.